1-(Methylnitrosoamino)-4-(3-pyridinyl)-1,4-butanediol (cpd20831) in ModelSEED biochemistry

formula C10H15N3O3, charge 0, mass 225.0; SMILES CN(N=O)C(O)CCC(O)c1cccnc1; InChIKey ZDEMEBJTHIDHSF-UHFFFAOYSA-N

KEGG C19577

Formed in:
- NADPH + O2 + H+ + 4-(Methylnitrosamino)-1-(3-pyridyl)-1-butanol => H2O + NADP + 1-(Methylnitrosoamino)-4-(3-pyridinyl)-1,4-butanediol (rxn16261)
Consumed in:
- 1-(Methylnitrosoamino)-4-(3-pyridinyl)-1,4-butanediol <=> N-nitrosomethanamine + 5-(3-Pyridyl)-2-hydroxytetrahydrofuran (rxn16271)